EC 2.7.7.7: DNA-directed DNA polymerase (BRENDA) (part 3 of 26)
Reaction: a 2'-deoxyribonucleoside 5'-triphosphate + DNAn = diphosphate + DNAn+1
Substrates and products in Saccharolobus solfataricus: 8-bromo-dATP + DNAn -> ? (dCTP and 5-methyl-dCTP are efficiently incorporated opposite a template guanine but significantly less so opposite a template O6-methylguanine. 2-thio-dCTP is efficiently inserted opposite guanine and is also incorporated opposite O6-methylguanine, to a similar extent as dCTP. Of the dNTPs assayed, dCTP, 5-Me-dCTP, and 2-thio-dCTP display the highest incorporation efficiency opposite O6-methylguanine. dTTP incorporation is favored opposite O6-methylguanine rather than opposite guanine. Hydrophobicity of the incoming dNTP appears to have little influence on the process of nucleotide selection by Dpo4, with hydrogen bonding capacity being a major influence. 8-oxo-dATP and 8-bromo-dATP are not inserted opposite O6-methylguanine and are slowly incorporated opposite guanine. dPTP (i.e. 6H,8H-3,4-dihydro-pyrimido[4,5-c][1,2]oxazin-7-one-8-b-d-2-deoxyribofuranosid-5-triphosphate) is incorporated opposite guanine slightly less efficiently than dCTP and is not incorporated opposite O6-methylguanine) [Stornetta 2013]; 8-oxo-dATP + DNAn -> ? (dCTP and 5-methyl-dCTP are efficiently incorporated opposite a template guanine but significantly less so opposite a template O6-methylguanine. 2-thio-dCTP is efficiently inserted opposite guanine and is also incorporated opposite O6-methylguanine, to a similar extent as dCTP. Of the dNTPs assayed, dCTP, 5-Me-dCTP, and 2-thio-dCTP display the highest incorporation efficiency opposite O6-methylguanine. dTTP incorporation is favored opposite O6-methylguanine rather than opposite guanine. Hydrophobicity of the incoming dNTP appears to have little influence on the process of nucleotide selection by Dpo4, with hydrogen bonding capacity being a major influence. 8-oxo-dATP and 8-bromo-dATP are not inserted opposite O6-methylguanine and are slowly incorporated opposite guanine. dPTP (i.e. 6H,8H-3,4-dihydro-pyrimido[4,5-c][1,2]oxazin-7-one-8-b-d-2-deoxyribofuranosid-5-triphosphate) is incorporated opposite guanine slightly less efficiently than dCTP and is not incorporated opposite O6-methylguanine) [Stornetta 2013]; dCTP + DNAn -> ? (dCTP and 5-methyl-dCTP are efficiently incorporated opposite a template guanine but significantly less so opposite a template O6-methylguanine. 2-thio-dCTP is efficiently inserted opposite guanine and is also incorporated opposite O6-methylguanine, to a similar extent as dCTP. Of the dNTPs assayed, dCTP, 5-methyl-dCTP, and 2-thio-dCTP display the highest incorporation efficiency opposite O6-methylguanine. dTTP incorporation is favored opposite O6-methylguanine rather than opposite guanine. Hydrophobicity of the incoming dNTP appears to have little influence on the process of nucleotide selection by Dpo4, with hydrogen bonding capacity being a major influence. 8-oxo-dATP and 8-bromo-dATP are not inserted opposite O6-methylguanine and are slowly incorporated opposite guanine. dPTP (i.e. 6H,8H-3,4-dihydro-pyrimido[4,5-c][1,2]oxazin-7-one-8-b-d-2-deoxyribofuranosid-5-triphosphate) is incorporated opposite guanine slightly less efficiently than dCTP and is not incorporated opposite O6-methylguanine) [Stornetta 2013]
Substrates and products in Saccharolobus solfataricus: deoxynucleoside triphosphate + DNAn -> diphosphate + DNAn+1 (the hydrophobicity of the incoming dNTP appears to have little influence on the process of nucleotide selection by the enzyme, with hydrogen bonding capacity being a major influence. Modifications at the C2-position of dCTP increases the selectivity for incorporation opposite O6-methylguanine without a significant loss of efficiency) [Stornetta 2013]; dPTP + DNAn -> ? (i.e. 6H,8H-3,4-dihydro-pyrimido[4,5-c][1,2]oxazin-7-one-8-beta-D-2'-deoxyribofuranosid 5'-triphosphate. dCTP and 5-methyl-dCTP are efficiently incorporated opposite a template guanine but significantly less so opposite a template O6-methylguanine. 2-thio-dCTP is efficiently inserted opposite guanine and is also incorporated opposite O6-methylguanine, to a similar extent as dCTP. Of the dNTPs assayed, dCTP, 5-Me-dCTP, and 2-thio-dCTP display the highest incorporation efficiency opposite O6-methylguanine. dTTP incorporation is favored opposite O6-methylguanine rather than opposite guanine. Hydrophobicity of the incoming dNTP appears to have little influence on the process of nucleotide selection by Dpo4, with hydrogen bonding capacity being a major influence. 8-oxo-dATP and 8-bromo-dATP are not inserted opposite O6-methylguanine and are slowly incorporated opposite guanine) [Stornetta 2013]; dTTP + DNAn -> ? (dCTP and 5-methyl-dCTP are efficiently incorporated opposite a template guanine but significantly less so opposite a template O6-methylguanine. 2-thio-dCTP is efficiently inserted opposite guanine and is also incorporated opposite O6-methylguanine, to a similar extent as dCTP. Of the dNTPs assayed, dCTP, 5-Me-dCTP, and 2-thio-dCTP display the highest incorporation efficiency opposite O6-methylguanine. dTTP incorporation is favored opposite O6-methylguanine rather than opposite guanine. Hydrophobicity of the incoming dNTP appears to have little influence on the process of nucleotide selection by Dpo4, with hydrogen bonding capacity being a major influence. 8-oxo-dATP and 8-bromo-dATP are not inserted opposite O6-methylguanine and are slowly incorporated opposite guanine. dPTP (i.e. 6H,8H-3,4-dihydro-pyrimido[4,5-c][1,2]oxazin-7-one-8-b-d-2-deoxyribofuranosid-5-triphosphate) is incorporated opposite guanine slightly less efficiently than dCTP and is not incorporated opposite O6-methylguanine) [Stornetta 2013]; deoxynucleoside triphosphate + DNAn -> diphosphate + DNAn+1 (the enzyme incorporates dTTP in a 61 mer template containing pyrrolo-deoxycytosine, dP, N6-furfuryl-deoxyadenosine, and 1,N6-ethenodeoxyadenosine (translesion synthesis)) [Walsh 2013]
Substrates and products in Saccharolobus solfataricus: deoxynucleoside triphosphate + DNAn -> diphosphate + DNAn+1 (the enzyme bypasses Pt-GG DNA (1,2-intrastrand covalent linkage, cis-Pt-1,2-d(GpG)). This is a dynamic process, in which the lesion is converted from an open and angular conformation at the first insertion to a depressed and nearly parallel conformation at the subsequent reaction stages to fit into the active site of Dpo4) [Wong 2010]; deoxynucleoside triphosphate + DNAn -> diphosphate + DNAn+1 (DNA polymerase pol Y1 exclusively incorporates 8-OH-GTP opposite adenine. DNA polymerase pol Y1 incorporates 2-OH-dATP predominantly opposite guanine and thymine. DNA polymerase pol B1 incorporates 8-OH-GTP opposite adenine and cytosine. DNA polymerase pol B1 incorporates 2-OH-dATP opposite thymine) [Shimizu 2003]; deoxynucleoside triphosphate + DNAn -> diphosphate + DNAn+1 (exclusively incorporates 8-OH-GTP opposite adenine) [Shimizu 2003]; deoxynucleoside triphosphate + DNAn -> diphosphate + DNAn+1 (Dpo4 predominantly uses a template slippage deletion mechanism when replicating repetitive DNA sequences. Dpo4 stabilizes the skipped template base in an extrahelical conformation between the polymerase and the little-finger domains of the enzyme) [Wu 2011]; deoxynucleoside triphosphate + DNAn -> diphosphate + DNAn+1 (bifunctional enzyme EC 2.7.7.7/EC 3.1.11.2. The polymerization and the 3'-5' exonuclease activity of a family B DNA polymerase can be ascribed to physically distinct modules of the enzyme molecule) [Pisani 1994]; deoxynucleoside triphosphate + DNAn -> diphosphate + DNAn+1 (distributive enzyme but a substantial increase in the processivity was observed on poly(dA)-oligo(dT) in the presence of proliferating cell nuclear antigen (039p or 048p) and replication factor CRFC. The length of the synthesized DNA product reaches at least 200 nucleotides) [Gruz 2001]; deoxynucleoside triphosphate + DNAn -> diphosphate + DNAn+1 (low fidelity. When copying undamaged DNA, Dpo4 is highly inaccurate for essentially all types of single base substitutions and deletions in a large number of different sequence contexts) [Kokoska 2002]; deoxynucleoside triphosphate + DNAn -> diphosphate + DNAn+1 (Dbh polymerase is much less accurate than the classical polymerases, but it shows a remarkable tendency to skip over a template pyrimidine positioned immediately 3' to a G residue, generating a single-base deletion. The rate of incorporation of dCTP opposite a template G is about 10fold faster than for the other three dNTPs opposite their complementary partners) [Potapova 2002]
Substrates and products in Saccharolobus solfataricus: deoxynucleoside triphosphate + DNAn -> diphosphate + DNAn+1 (DNA polymerase Dpo4 can replicate past a variety of DNA lesions. When replicating undamaged DNA, the enzyme is prone to make base pair substitutions) [Boudsocq 2004]; deoxynucleoside triphosphate + DNAn -> diphosphate + DNAn+1 (the molecular dynamics simulations suggest that mismatched nucleotide insertion opposite 10S-(+)-trans-anti-[benzo[a]pyrene]-N2-dG is increased at 55°C compared with 37°C because the higher temperature shifts the preference of the damaged base from the anti to the syn conformation, with the carcinogen on the more open major groove side. The mismatched dNTP structures are less distorted when the damaged base is syn than when it is anti, at the higher temperature. With the normal partner dCTP, the anti conformation with close to Watson-Crick alignment remains more favorable. The molecular dynamics simulations are consistent with the kcat values for nucleotide incorporation opposite the lesion studied, providing structural interpretation of the experimental observations. The observed temperature effect suggests that conformational flexibility plays a role in nucleotide incorporation and bypass fidelity opposite 10S-(+)-trans-anti-[benzo[a]pyrene]-N2-dG by Dpo4) [Perlow-Poehnelt 2007]; deoxynucleoside triphosphate + DNAn -> diphosphate + DNAn+1 (the rate of mismatched nucleotide incorporation is greater than the rate of correct dC insertion at 55 °C, whereas at 37 °C there is little selectivity) [Perlow-Poehnelt 2007]; deoxynucleoside triphosphate + DNAn -> diphosphate + DNAn+1 (while showing efficient bypass, the enzyme pauses when incorporating nucleotides directly opposite and one position downstream from an abasic lesion because of a drop of several orders of magnitude in catalytic efficiency. Biphasic kinetics for incorporation indicating that Dpo4 primarily forms a nonproductive complex with DNA that converts slowly to a productive complex. These strong pause sites are mutational hot spots with the embedded lesion even affecting the efficiency of five to six downstream incorporations) [Fiala 2007a]; deoxynucleoside triphosphate + DNAn -> diphosphate + DNAn+1 (an abasic lesion causes Dpo4 to switch from a normal to a very mutagenic mode of replication. Incorporation upstream of the abasic lesion is replicated error-free. Once Dpo4 encounters the lesion, synthesis became sloppy, with bypass products containing a myriad of mutagenic events. Incorporation of dAMP (29%) and dCMP (53%) opposite the abasic lesion at 37°C correlates exceptionally well with our kinetic results and demonstrates two dominant bypass pathways via the A-rule and the lesion loop-out mechanism. The percentage of overall frameshift mutations increases from 71% (37°C) to 87% (75°C)) [Fiala 2007b]
Substrates and products in Saccharolobus solfataricus: deoxynucleoside triphosphate + DNAn -> diphosphate + DNAn+1 (an abasic lesion causes the enzyme to switch from a normal to a very mutagenic mode of replication) [Fiala 2007b]; deoxynucleoside triphosphate + DNAn -> diphosphate + DNAn+1 (the initial enzyme/DNA/dNTP complex undergoes a rapid (18/s), reversible (21/s) conformational change, followed by relatively rapid phosphodiester bond formation (11/s) and then fast release of pyrophosphate, followed by a rate-limiting relaxation of the active conformation (2/s) and then rapid DNA release, yielding an overall steady-state kcat of less than 1/s) [Beckman 2008]; deoxynucleoside triphosphate + DNAn -> diphosphate + DNAn+1 (the enzyme is able to bypass N-(deoxyguanosin-8-yl)-1-aminopyrene, but pauses strongly at two sites: opposite the lesion and immediately downstream from the lesion. Both nucleotide incorporation efficiency and fidelity decrease significantly at the pause sites, especially during extension of the bypass product. Interestingly, a 4-fold tighter inding affinity of damaged DNA to Dpo4 DNA polymerase promotes catalysis through putative interactions between the active site residues of Dpo4 and 1-aminopyrene moiety at the first pause site) [Sherrer 2009]; deoxynucleoside triphosphate + DNAn -> diphosphate + DNAn+1 (proliferating cell nuclear antigen facilitates DNA synthesis with Dpo3, as with Dpo1 and Dpo4, but very weakly with Dpo2. DNA synthesis in the presence of proliferating cell nuclear antigen, replication factor C, and single-stranded binding protein is most processive with DNA polymerase Dpo1 in comparison to DNA polymerase Dpo3 and Dpo4. DNA lesion bypass DNA synthesis in the presence of proliferating cell nuclear antigen, replication factor C, and single-stranded binding protein is most effective with DNA polymerase Dpo4 in comparison to DNA polymerase Dpo1 and Dpo3. Both Dpo2 and Dpo3, but not Dpo1, bypass hypoxanthine and 8-oxoguanine. Dpo2 and Dpo3 bypass uracil and cis-syn cyclobutane thymine dimer, respectively. DNA polymerase Dpo2 and Dpo3 possess very low DNA polymerase and 3' to 5' exonuclease activities in vitro compared with Dpo1 and Dpo4) [Choi 2011]; deoxynucleoside triphosphate + DNAn -> diphosphate + DNAn+1 (mechanism of template-independent nucleotide incorporation. Based on the efficiency ratios, Dpo4 selects nucleotides for blunt-end addition in the order of decreasing efficiency: dATP, dTTP, dCTP, dGTP, with dATP favored by five to 50fold over the other nucleotides. The first bluntend dATP incorporation is 80fold more efficient than the second, and among natural deoxynucleotides, dATP is the preferred substrate due to its stronger intrahelical base-stacking ability) [Fiala 2007c]
Substrates and products in Saccharolobus solfataricus: deoxynucleoside triphosphate + DNAn -> diphosphate + DNAn+1 (removal of the 2-amino group from the template dG (i.e. deoxyinosine) has little impact on the catalytic efficiency of either polymerase, although the misincorporation frequency is increased by an order of magnitude. Deoxyxanthosine is highly miscoding with both polymerases, and incorporation of several bases is observed. The addition of bromine or oxygen at C2 lowers the Tm further, strongly inhibits and increases the frequency of misincorporation) [Zhang 2009f]; dITP + DNAn -> ? [Zhang 2009f]; deoxynucleoside triphosphate + DNAn -> diphosphate + DNAn+1 (ATP binding to replication factor C is sufficient for loading the heterotrimeric PCNA123 [proliferating cell nuclear antigen (PCNA)] clamp onto DNA that includes a rate-limiting conformational rearrangement of the complex. ATP hydrolysis is required for favorable recruitment and interactions with the replication polymerase (PolB1) that most likely include clamp closing and dissociation of replication factor C. Surprisingly, the assembled holoenzyme complex synthesizes DNA distributively and with low processivity, unlike most other well-characterized DNA polymerase holoenzyme complexes. PolB1 repeatedly disengages from the DNA template, leaving PCNA123 behind. Interactions with a C-terminal PCNA-interacting peptide (PIP) motif on PolB1 specifically with PCNA2 are required for holoenzyme formation and continuous re-recruitment during synthesis) [Bauer 2013]; deoxynucleoside triphosphate + DNAn -> diphosphate + DNAn+1 (relative to undamaged DNA the enzyme generates far more mutations (base deletions, insertions, and substitutions) with a DNA template containing a site-specifically placed N-(deoxyguanosin-8-yl)-1-aminopyrene. Opposite N-(deoxyguanosin-8-yl)-1-aminopyrened and at an immediate downstream template position, the most frequent base substitutions are dA) [Sherrer 2012b]; deoxynucleoside triphosphate + DNAn -> diphosphate + DNAn+1 (the enzyme is inefficient at extending mispairs opposite a template G or T, which include, a G*T mispair expected to conform closely to Watson-Crick geometry. It is hindered in extending a G*T mismatch by a reverse wobble) [Trincao 2004]; deoxynucleoside triphosphate + DNAn -> diphosphate + DNAn+1 (the conformational dynamics of the Y-family DNA polymerase Dpo4 on DNA is characterized in real time using single-molecule Förster resonance energy transfers (mFRET). Two different binary complexes consistent with DNA translocation in the polymerase active site) [Brenlla 2014]
Substrates and products in Saccharolobus solfataricus: deoxynucleoside triphosphate + DNAn -> diphosphate + DNAn+1 (Dpo4 in most cases selects the correctly paired partner for each benzo-expanded DNA base, but with efficiency lowered by the enlarged pair size) [Lu 2010]; deoxynucleoside triphosphate + DNAn -> diphosphate + DNAn+1 (the binding of a correct nucleotide induces a fast and surprising DNA translocation event. All four domains of the polymerase rapidly move in a synchronized manner before and after the polymerization reaction. Repositioning of active site residues is the rate-limiting step during correct nucleotide incorporation. The motions of the polymerase and the polymerase bound DNA substrate are tightly coupled to catalysis) [Xu 2009]; 2-aminopurine-2'-deoxy-D-ribose 5'-triphosphate + DNAn -> diphosphate + ? [Johnson 2005]; 7-deaza-2'-deoxyadenosine 5'-triphosphate + DNAn -> diphosphate + ? [Johnson 2005]; dATP + DNAn -> diphosphate + ? [Johnson 2005]; deoxynucleoside triphosphate + DNAn -> diphosphate + DNAn+1 (even at 60°C, excessive amounts of Dpo4 are needed to carry out minimal bypass of the cyclobutane pyrimidine dimers) [Johnson 2005]; N1-methyl-2'-deoxyadenosine 5'-triphosphate + DNAn -> diphosphate + ? [Johnson 2005]; deoxynucleoside triphosphate + DNAn -> diphosphate + DNAn+1 (the enzyme inefficiently bypasses (5'S)-8,5'-cyclo-2'-deoxyguanosine with dCTP preferably incorporated and dATP misincorporated. (5'S)-8,5'-cyclo-2'-Deoxyguanosine attenuates K(d,dNTP,app) and k(pol)) [Xu 2015]; deoxynucleoside triphosphate + DNAn -> diphosphate + DNAn+1 (the enzyme inefficiently bypasses (5'S)-8,5'-cyclo-2'-deoxyguanosine with dCTP preferably incorporated and dTTP misincorporated. The (5'S)-8,5'-cyclo-2'-Deoxyguanosine-adduct-duplex complex causes 6fold decrease in Dpo4:DNA binding affinity, and significantly reduces the concentration of the productive Dpo4:DNA:dCTP complex) [Xu 2015]; dATP + DNAn -> diphosphate + DNAn+1 (dNTP insertion opposite a benzo[a]pyrene-N2-dG-adduct) [Sholder 2014]; dCTP + DNAn -> diphosphate + DNAn+1 (dNTP insertion opposite a benzo[a]pyrene-N2-dG-adduct) [Sholder 2014]; dGTP + DNAn -> diphosphate + DNAn+1 (dNTP insertion opposite a benzo[a]pyrene-N2-dG-adduct) [Sholder 2014]; dTTP + DNAn -> diphosphate + DNAn+1 (dNTP insertion opposite a benzo[a]pyrene-N2-dG-adduct) [Sholder 2014]; a 2'-deoxyribonucleoside 5'-triphosphate + DNAn -> diphosphate + DNAn+1 (the complex DNA binding mechanism of a Y-family DNA polymerase involves aspects of both induced-fit and conformational selection mechanisms. Intradomain protein motions are observed throughout nucleotide binding and incorporation, some of which may kinetically limit the rate of correct nucleotide incorporation) [Raper 2016]
Metals and ions in Saccharolobus solfataricus: Mg2+ (enzyme prefers Mg2+ over Mn2+) [Pisani 1998]; Mn2+ (enzyme prefers Mg2+ over Mn2+) [Pisani 1998]; Ca2+ (bound to the active site, structure, overview) [Wang 2008a]; DTT [Wang 2008a, DeCarlo 2008]; Mg2+ [Wang 2008a, DeCarlo 2008, Fiala 2008]; Ca2+ (Ca2+ (but not Ba2+, Co2+, Cu2+, Ni2+, or Zn2+) is a cofactor for Dpo4-catalyzed polymerization with both native and 8-oxoG-containing DNA templates. Both dNTP and ddNTP are substrates of the polymerase in the presence of either Mg2+ or Ca2+. No pyrophosphorolysis occurs in the presence of Ca2+) [Irimia 2006]; Mg2+ (cofactor for both the polymerase and pyrophosphorolysis activities) [Irimia 2006]; Mg2+ (required) [Rella 1990]; MgCl2 (optimal concentration: 5 mM) [Fiala 2004b]; NaCl (optimal concentration: 0-75 mM) [Fiala 2004b]; Mg2+ (Mg2+-dependent DNA-polymerizing activity) [Pisani 1994]; Mg2+ (DNA polymerase Dpo2 and Dpo3 are both more active with Mg2+ than Mn2+. DNA polymerase Dpo1 and Dpo4 are similarly active with Mg2+ or Mn2+) [Choi 2011]; Mn2+ (DNA polymerase Dpo2 and Dpo3 are both more active with Mg2+ than Mn2+. DNA polymerase Dpo1 and Dpo4 are similarly active with Mg2+ or Mn2+) [Choi 2011]
Activators (+) in Saccharolobus solfataricus: proliferating cell nuclear antigen (is greatly enhanced by the presence of proliferating cell nuclear antigen and replication factor C) [Gruz 2001]; Replication factor C (is greatly enhanced by the presence of proliferating cell nuclear antigen and replication factor C) [Gruz 2001]; proliferating cell nuclear antigen (DNA synthesis by any of the DNA polymerases alone is not very processive. The addition of proliferating cell nuclear antigen slightly increases primer extension only by DNA polymerase Dpo4 but not by DNA polymerase Dpo1, Dpo2, or Dpo3. Both proliferating cell nuclear antigen and replication factor C enhance primer extension substantially in the cases of DNA polymerase Dpo1, Dpo3, and Dpo4 (which generate much longer extension products up to about 150-, 65-, and 150-mers, respectively) but very weakly with DNA polymerase Dpo2, which generates slightly more products of similar length up to about 80-mers. The addition of proliferating cell nuclear antigen, replication factor C, and single-stranded binding protein strongly increases DNA polymerization by Dpo1 and Dpo4, which yields extended products, mainly up to about 500-mers and 300-mers, respectively. An increase of the processivity of DNA synthesis in the presence of all accessory replication factors is the most prominent with Dpo1 and also with Dpo4) [Choi 2011]; Replication factor C (both proliferating cell nuclear antigen and replication factor C enhance primer extension substantially in the cases of DNA polymerase Dpo1, Dpo3, and Dpo4 (which generate much longer extension products up to about 150-, 65-, and 150-mers, respectively) but very weakly with DNA polymerase Dpo2, which generates slightly more products of similar length up to about 80-mers. The addition of proliferating cell nuclear antigen, replication factor C, and single-stranded binding protein strongly increases DNA polymerization by Dpo1 and Dpo4, which yields extended products, mainly up to about 500-mers and 300-mers, respectively. An increase of the processivity of DNA synthesis in the presence of all accessory replication factors (proliferating cell nuclear antigen, replication factor C, and single-stranded binding protein) is the most prominent with Dpo1 and also with Dpo4) [Choi 2011]; single-stranded binding protein (an increase of the processivity of DNA synthesis in the presence of all accessory replication factors (proliferating cell nuclear antigen, replication factor C, and single-stranded binding protein) is the most prominent with Dpo1 and also with Dpo4 as compared with DNA polymerase Dpo2 and Dpo3) [Choi 2011]
Activators (+) in Saccharolobus solfataricus: single-stranded binding protein (an increase of the processivity of DNA synthesis in the presence of all accessory replication factors (proliferating cell nuclear antigen, replication factor C, and single-stranded binding protein) is the most prominent with Dpo1 and also with Dpo4 as compared woth DNA polymerase Dpo2 and Dpo3) [Choi 2011]; SsoCdc6 (Orc1/Cdc6 proteins stimulate the DNA-binding ability of SsoPolB1 and differentially regulate both its polymerase and nuclease activities) [Zhang 2009g]; Replication factor C (enhances both the polymerase and 3'-5' exonuclease activities of PolB1 in an ATP-independent manner) [Xing 2014]
Inhibitors (-) in Saccharolobus solfataricus: aphidicolin [Pisani 1998]; N2,N2-dimethyl guanine (the presence of N2,N2-dimethyl guanine lowers the catalytic efficiency for incorporation of dCTP of DNA polymerase Dpo4 16000fold) [Zhang 2009b]; N2,N2-dimethylguanine (the presence of N2,N2-dimethylguanine lowers the catalytic efficiency of the DNA polymerase Dpo4 16000fold. Dpo4 inserts dNTPs almost at random during bypass of N2,N2-dimethylguanine, and much of the enzyme is kinetically trapped by an inactive ternary complex when N2,N2-dimethylguanine is present) [Zhang 2009b]; SsoCdc6-2 protein (inhibits both the DNA-binding activity and DNA polymerization activity of SsoPolY on the DNA substrates containing mismatched bases, while it forms a large complex with SsoPolY and stimulates DNA-binding activity on paired primer-template DNA substrates) [Yang 2010]; 3-(2'-deoxy-beta-D-erythro-pentofuranosyl) pyrimido[1,2-alpha]purin-10(3H)-one (i.e. M1dG. When paired opposite cytosine in duplex DNA at physiological pH,M1dG undergoes ring opening to form N2-(3-oxo-1-propenyl)-dG. To improve the understanding of the basis for M1dG-induced mutagenesis, the mechanism of translesion DNA synthesis opposite M1dG by the model Y-family polymerase Dpo4 is studied at a molecular level using kinetic and structural approaches. Steady-state and transient-state kinetic results both indicate that Dpo4 catalysis is inhibited by M1dG (260-2900-fold), with dATP being the favored insertion event for both sequences tested) [Eoff 2009b]; Replication factor C (DNA polymerization by Dpo2 and Dpo3 is strongly inhibited; DNA polymerization by Dpo2 and Dpo3 is strongly inhibited) [Choi 2011]; single-stranded binding protein (DNA polymerization by Dpo2 and Dpo3 is strongly inhibited; DNA polymerization by Dpo2 and Dpo3 is strongly inhibited; DNA synthesis by DNA polymerase Dpo2 and Dpo3 is remarkably decreased by single-stranded binding protein; DNA synthesis by DNA polymerase Dpo2 and Dpo3 is remarkably decreased by single-stranded binding protein) [Choi 2011]; reverse gyrase inhibits DNA polymerase PolB1. Inhibition of PolY activity depends on both ATPase and topoisomerase activities of reverse gyrase, suggesting that the intact positive supercoiling activity is required for PolY inhibition. In vivo, reverse gyrase and PolY are degraded after induction of DNA damage. Inhibition by reverse gyrase and degradation might act as a double mechanism to control DNA polymerase PolY and prevent its potentially mutagenic activity when undesired. Inhibition of a translesion polymerase by topoisomerase-induced modification of DNA structure may represent a mechanism of regulation of these enzymes [Valenti 2009]
Inhibitors (-) in Saccharolobus solfataricus: cis-syn thymine dimer (Dpo4 is severely blocked by the presence of a cis-syn thymine dimer in the template) [Johnson 2005]

References:
[Pisani 1998] Pisani, F.M.; De Felice, M.; Manco, G.; Rossi, M. Domain organization and biochemical features of Sulfolobus solfataricus DNA polymerase (1998), Extremophiles, 2, 171-177.
[Wang 2008a] Wang, Y.; Musser, S.K.; Saleh, S.; Marnett, L.J.; Egli, M.; Stone, M.P. Insertion of dNTPs opposite the 1,N2-propanodeoxyguanosine adduct by Sulfolobus solfataricus P2 DNA polymerase IV (2008), Biochemistry, 47, 7322-7334.
[DeCarlo 2008] DeCarlo, L.; Gowda, A.S.; Suo, Z.; Spratt, T.E. Formation of purine-purine mispairs by Sulfolobus solfataricus DNA polymerase IV (2008), Biochemistry, 47, 8157-8164.
[Fiala 2008] Fiala, K.A.; Sherrer, S.M.; Brown, J.A.; Suo, Z. Mechanistic consequences of temperature on DNA polymerization catalyzed by a Y-family DNA polymerase (2008), Nucleic Acids Res., 36, 1990-2001.
[Zhang 2009b] Zhang, H.; Eoff, R.L.; Kozekov, I.D.; Rizzo, C.J.; Egli, M.; Guengerich, F.P. Structure-function relationships in miscoding by Sulfolobus solfataricus DNA polymerase Dpo4: guanine N2,N2-dimethyl substitution produces inactive and miscoding polymerase complexes (2009), J. Biol. Chem., 284, 17687-17699.
[Yang 2010] Yang, S.; Gong, H.; Zhang, L.; Liu, Y.; He, Z.G. Characterization of physical and functional interactions between eukaryote-like Orc1/Cdc6 proteins and Y-family DNA polymerase in the hyperthermophilic archaeon Sulfolobus solfataricus (2010), Biochem. Biophys. Res. Commun., 396, 755-762.
[Irimia 2006] Irimia, A.; Zang, H.; Loukachevitch, L.V.; Eoff, R.L.; Guengerich, F.P.; Egli, M. Calcium is a cofactor of polymerization but inhibits pyrophosphorolysis by the Sulfolobus solfataricus DNA polymerase Dpo4 (2006), Biochemistry, 45, 5949-5956.
[Eoff 2009b] Eoff, R.L.; Stafford, J.B.; Szekely, J.; Rizzo, C.J.; Egli, M.; Guengerich, F.P.; Marnett, L.J. Structural and functional analysis of Sulfolobus solfataricus Y-family DNA polymerase Dpo4-catalyzed bypass of the malondialdehyde-deoxyguanosine adduct (2009), Biochemistry, 48, 7079-7088.
[Rella 1990] Rella, R.; Raia, C.A.; Pisani, F.M.; DAuria, S.; Nucci, R.; Gambacorta, A.; De Rosa, M.; Rossi, M. Purification and properties of a thermophilic and thermostable DNA polymerase from the archaebacterium Sulfolobus solfataricus (1990), Ital. J. Biochem., 39, 83-99.
[Fiala 2004b] Fiala, K.A.; Suo, Z. Pre-steady-state kinetic studies of the fidelity of Sulfolobus solfataricus P2 DNA polymerase IV (2004), Biochemistry, 43, 2106-2115.
[Stornetta 2013] Stornetta, A.; Angelov, T.; Guengerich, F.P.; Sturla, S.J. Incorporation of nucleoside probes opposite O6-methylguanine by Sulfolobus solfataricus DNA polymerase Dpo4: importance of hydrogen bonding (2013), Chembiochem, 14, 1634-1639.
[Walsh 2013] Walsh, J.M.; Ippoliti, P.J.; Ronayne, E.A.; Rozners, E.; Beuning, P.J. Discrimination against major groove adducts by Y-family polymerases of the DinB subfamily (2013), DNA Repair, 12, 713-722.
[Wong 2010] Wong, J.H.; Brown, J.A.; Suo, Z.; Blum, P.; Nohmi, T.; Ling, H. Structural insight into dynamic bypass of the major cisplatin-DNA adduct by Y-family polymerase Dpo4 (2010), EMBO J., 29, 2059-2069.
[Shimizu 2003] Shimizu, M.; Gruz, P.; Kamiya, H.; Kim, S.R.; Pisani, F.M.; Masutani, C.; Kanke, Y.; Harashima, H.; Hanaoka, F.; Nohmi, T. Erroneous incorporation of oxidized DNA precursors by Y-family DNA polymerases (2003), EMBO Rep., 4, 269-273.
[Wu 2011] Wu, Y.; Wilson, R.C.; Pata, J.D. The Y-family DNA polymerase Dpo4 uses a template slippage mechanism to create single-base deletions (2011), J. Bacteriol., 193, 2630-2636.
[Pisani 1994] Pisani, F.M., Rossi M. Evidence that an archaeal alpha-like DNA polymerase has a modular organization of its associated catalytic activities (1994), J. Biol. Chem., 269, 7887-7992.
[Gruz 2001] Gruz, P.; Pisani, F.M.; Shimizu, M.; Yamada, M.; Hayashi, I.; Morikawa, K.; Nohmi, T. Synthetic activity of Sso DNA polymerase Y1, an archaeal DinB-like DNA polymerase, is stimulated by processivity factors proliferating cell nuclear antigen and replication factor C (2001), J. Biol. Chem., 276, 47394-47401.
[Kokoska 2002] Kokoska, R.J.; Bebenek, K.; Boudsocq, F.; Woodgate, R.; Kunkel, T.A. Low fidelity DNA synthesis by a y family DNA polymerase due to misalignment in the active site (2002), J. Biol. Chem., 277, 19633-19638.
[Potapova 2002] Potapova, O.; Grindley, N.D.; Joyce, C.M. The mutational specificity of the Dbh lesion bypass polymerase and its implications (2002), J. Biol. Chem., 277, 28157-28166.
[Boudsocq 2004] Boudsocq, F.; Kokoska, R.J.; Plosky, B.S.; Vaisman, A.; Ling, H.; Kunkel, T.A.; Yang, W.; Woodgate, R. Investigating the role of the little finger domain of Y-family DNA polymerases in low fidelity synthesis and translesion replication (2004), J. Biol. Chem., 279, 32932-32940.
[Perlow-Poehnelt 2007] Perlow-Poehnelt, R.A.; Likhterov, I.; Wang, L.; Scicchitano, D.A.; Geacintov, N.E.; Broyde, S. Increased flexibility enhances misincorporation: temperature effects on nucleotide incorporation opposite a bulky carcinogen-DNA adduct by a Y-family DNA polymerase (2007), J. Biol. Chem., 282, 1397-1408.
[Fiala 2007a] Fiala, K.A.; Hypes, C.D.; Suo, Z. Mechanism of abasic lesion bypass catalyzed by a Y-family DNA polymerase (2007), J. Biol. Chem., 282, 8188-8198.
[Fiala 2007b] Fiala, K.A.; Suo, Z. Sloppy bypass of an abasic lesion catalyzed by a Y-family DNA polymerase (2007), J. Biol. Chem., 282, 8199-8206.
[Beckman 2008] Beckman, J.W.; Wang, Q.; Guengerich, F.P. Kinetic analysis of correct nucleotide insertion by a Y-family DNA polymerase reveals conformational changes both prior to and following phosphodiester bond formation as detected by tryptophan fluorescence (2008), J. Biol. Chem., 283, 36711-36723.
[Sherrer 2009] Sherrer, S.M.; Brown, J.A.; Pack, L.R.; Jasti, V.P.; Fowler, J.D.; Basu, A.K.; Suo, Z. Mechanistic studies of the bypass of a bulky single-base lesion catalyzed by a Y-family DNA polymerase (2009), J. Biol. Chem., 284, 6379-6388.
[Choi 2011] Choi, J.Y.; Eoff, R.L.; Pence, M.G.; Wang, J.; Martin, M.V.; Kim, E.J.; Folkmann, L.M.; Guengerich, F.P. Roles of the four DNA polymerases of the crenarchaeon Sulfolobus solfataricus and accessory proteins in DNA replication (2011), J. Biol. Chem., 286, 31180-31193.
[Fiala 2007c] Fiala, K.A.; Brown, J.A.; Ling, H.; Kshetry, A.K.; Zhang, J.; Taylor, J.S.; Yang, W.; Suo, Z. Mechanism of template-independent nucleotide incorporation catalyzed by a template-dependent DNA polymerase (2007), J. Mol. Biol., 365, 590-602.
[Zhang 2009f] Zhang, H.; Bren, U.; Kozekov, I.D.; Rizzo, C.J.; Stec, D.F.; Guengerich, F.P. Steric and electrostatic effects at the C2 atom substituent influence replication and miscoding of the DNA deamination product deoxyxanthosine and analogs by DNA polymerases (2009), J. Mol. Biol., 392, 251-269.
[Bauer 2013] Bauer, R.J.; Wolff, I.D.; Zuo, X.; Lin, H.K.; Trakselis, M.A. Assembly and distributive action of an archaeal DNA polymerase holoenzyme (2013), J. Mol. Biol., 425, 4820-4836.
[Sherrer 2012b] Sherrer, S.M.; Taggart, D.J.; Pack, L.R.; Malik, C.K.; Basu, A.K.; Suo, Z. Quantitative analysis of the mutagenic potential of 1-aminopyrene-DNA adduct bypass catalyzed by Y-family DNA polymerases (2012), Mutat. Res., 737, 25-33.
[Trincao 2004] Trincao, J.; Johnson, R.E.; Wolfle, W.T.; Escalante, C.R.; Prakash, S.; Prakash, L.; Aggarwal, A.K. Dpo4 is hindered in extending a G.T mismatch by a reverse wobble (2004), Nat. Struct. Mol. Biol., 11, 457-462.
[Valenti 2009] Valenti, A.; Perugino, G.; Nohmi, T.; Rossi, M.; Ciaramella, M. Inhibition of translesion DNA polymerase by archaeal reverse gyrase (2009), Nucleic Acids Res., 37, 4287-4295.
[Brenlla 2014] Brenlla, A.; Markiewicz, R.P.; Rueda, D.; Romano, L.J. Nucleotide selection by the Y-family DNA polymerase Dpo4 involves template translocation and misalignment (2014), Nucleic Acids Res., 42, 2555-2563.
[Lu 2010] Lu, H.; Krueger, A.T.; Gao, J.; Liu, H.; Kool, E.T. Toward a designed genetic system with biochemical function: polymerase synthesis of single and multiple size-expanded DNA base pairs (2010), Org. Biomol. Chem., 8, 2704-2710.
[Xu 2009] Xu, C.; Maxwell, B.A.; Brown, J.A.; Zhang, L.; Suo, Z. Global conformational dynamics of a Y-family DNA polymerase during catalysis (2009), PLoS Biol., 7, e1000225.
[Johnson 2005] Johnson, R.E.; Prakash, L.; Prakash, S. Distinct mechanisms of cis-syn thymine dimer bypass by Dpo4 and DNA polymerase eta (2005), Proc. Natl. Acad. Sci. USA, 102, 12359-1236.
[Zhang 2009g] Zhang, L.; Zhang, L.; Liu, Y.; Yang, S.; Gao, C.; Gong, H.; Feng, Y.; He, Z.G. Archaeal eukaryote-like Orc1/Cdc6 initiators physically interact with DNA polymerase B1 and regulate its functions (2009), Proc. Natl. Acad. Sci. USA, 106, 7792-7797.
[Xing 2014] Xing, X.; Zhang, L.; Guo, L.; She, Q.; Huang, L. Sulfolobus replication factor C stimulates the activity of DNA polymerase B1 (2014), J. Bacteriol., 196, 2367-2375.
[Xu 2015] Xu, W.; Ouellette, A.M.; Wawrzak, Z.; Shriver, S.; Anderson, S.M.; Zhao, L. Kinetic and structural mechanisms of (5'S)-8,5'-cyclo-2'-deoxyguanosine-induced DNA replication stalling (2015), Biochemistry, 54, 639-651.
[Sholder 2014] Sholder, G.; Loechler, E.L. A method to accurately quantitate intensities of (32)P-DNA bands when multiple bands appear in a single lane of a gel is used to study dNTP insertion opposite a benzo[a]pyrene-dG adduct by Sulfolobus DNA polymerases Dpo4 and Dbh (2014), DNA Repair, 25, 97-103.
[Raper 2016] Raper, A.T.; Suo, Z. Investigation of intradomain motions of a Y-family DNA polymerase during substrate binding and catalysis (2016), Biochemistry, 55, 5832-5844 .